Reaction: H2O + Maltohexaose <-> alpha-D-Glucose + Maltopentaose (SABIO-RK)
MetaNetX Reaction: MNXR126409

Apis mellifera: alpha-glucosidase (EC 3.2.1.20), Q17058. Source: Purification and substrate specificity of honeybee, Apis mellifera L., alpha-glucosidase III (PMID 11515546).
  - H2O + Maltohexaose => Maltopentaose + alpha-D-Glucose; rate law Michaelis-Menten; pH 5.5, 35 °C; Km(Maltohexaose) 0.063 M, kcat/Km(Maltohexaose) 74.1 M^-1 s^-1, kcat 4.67 s^-1, concentration(Maltohexaose) 0.01 to 0.0285 M, concentration(unknown compound) 0.006 mg/ml, Vmax 0.01237 g/(s g
Mortierella alliacea: alpha-glucosidase (EC 3.2.1.20), agdA (Q876Z7). Source: Purification and characterization of a novel fungal alpha-glucosidase from Mortierella alliacea with high starch-hydrolytic activity (PMID 12506981).
  - Maltohexaose + H2O => alpha-D-Glucose + Maltopentaose; rate law Michaelis-Menten; pH 5, 37 °C; Km(Maltohexaose) 0.0029 M, Vmax 0.1032 g/(s g, concentration(unknown compound) 0.0082 mg/ml, kcat 52.7 s^-1, kcat/Km(Maltohexaose) 1.83e+04 M^-1 s^-1